# exoribonuclease II, mitochondrial
KEGG ortholog K19782
Symbol: DSS1, MSU1
EC: 3.1.13.1

Functional classification
KEGG Orthology (KO) > Brite Hierarchies > Protein families: genetic information processing > Mitochondrial biogenesis
Enzymes > 3. Hydrolases > 3.1  Acting on ester bonds > 3.1.13  Exoribonucleases producing 5'-phosphomonoesters > 3.1.13.1  exoribonuclease II
Mitochondrial biogenesis > Mitochondrial DNA transcription, translation, and replication factors > Mitochondrial transcription and translation factors > Other mitochondrial DNA transcription and translation factors

Genes in model organisms
Saccharomyces cerevisiae (budding yeast): DSS1

Cross-references
COG: COG0557
GO: 0008859

References
Dziembowski A et al. The yeast mitochondrial degradosome. Its composition, interplay between RNA helicase and RNase activities and the role in mitochondrial RNA metabolism. J Biol Chem 278:1603-11 (2003) doi:10.1074/jbc.M208287200
